Relations of Homo sapiens QRICH2 in Comparative Toxicogenomics Database, through Pathway Commons
Pathway Commons computed the links between genes from records about chemicals. Many just mean that two genes share a chemical or a treatment in the cited papers.

QRICH2 is affected by 2,2',5,5'-tetrachlorobiphenyl [PMID 36804509]; 4,4'-sulfonyldiphenol [PMID 30616060]; Arsenic [PMID 25304211]; CGP 52608 [PMID 28238834]; N(alpha)-methyl-L-tryptophan [PMID 31054353]; aflatoxin B1 [PMID 30157460]; aristolochic acid A [PMID 33212167]; benzo[a]pyrene [PMID 27901495]; benzo[e]pyrene [PMID 30157460]; cisplatin [PMID 27392435]; methapyrilene [PMID 30157460]; quercetin [PMID 21632981]; rotenone [PMID 29955902]; sodium arsenite [PMID 34032870]; sulforaphane [PMID 31838189]; urethane [PMID 28818685]; valproic acid [PMID 29154799].
QRICH2 is in a complex with RORA.